Ingliforib (USAN/INN)
KEGG drug D04537

## Properties
* Formula: C23H24ClN3O5
* Exact mass: 457.1404
* Mol weight: 457.90

## Efficacy
* Antidiabetic, Glycogen phosphorylase inhibitor

## Targets
* PYG

## Pathways of the targets
* Starch and sucrose metabolism (hsa00500)
* Insulin signaling pathway (hsa04910)
* Glucagon signaling pathway (hsa04922)

## Classification
* Target-based classification of drugs > Enzymes > Transferases (EC2) > Hexosyltransferases > PYG

## Comment
* Treatment of type 2 diabetes mellitus

## Cross-references
* CAS: 186392-65-4
* PubChem: 47206384
* ChEBI: 167777
* LigandBox: D04537
